Pathway figure: Molecular pathogenesis of the obligate intracellular bacterium Coxiella burnetii
Paper: Molecular pathogenesis of the obligate intracellular bacterium Coxiella burnetii. Erin J. van Schaik, et al. Nat Rev Microbiol. ;11(8):561-573. PMC4134018, F3
Possible Homo sapiens genes, matched automatically to the figure's text: CCV, BECN1, BCL2, BCL2A1

Caption: A new family of type IV secretion system (T4SS) effectors has been identified that localizes to the Coxiella-containing vacuole (CCV) and might have diverse functions, such as CCV stability and fusogenicity. Located next to the Golgi apparatus, CBU0635 interferes with the host secretory pathway on ectopic expression. At least three T4SS effectors localize to the nucleus (CaeA, CBU1314 and CBU1976) when ectopically expressed in host cells, and these proteins might be involved in the transcriptional modulation that occurs during Coxiella burnetii infection. Exogenously stimulated apoptosis is modulated by C. burnetii, and an ankyrin repeat-containing protein (AnkG) has anti-apoptotic activity through an interaction with p32, a host protein that is involved in pathogen-induced apoptosis. A second T4SS effector, CaeB, alters mitochondrial membrane permeability during exogenously stimulated apoptosis. C. burnetii infection also increases the synthesis of anti-apoptotic proteins BCL2-related protein A1 (BCL2A1; also known as BFL1) and cIAP2 (also known as BIRC3) and causes activation of the pro-survival kinases AKT, ERK1 and ERK2. Other effectors might also be involved in the modulation of apoptosis. Several T4SS effectors have F-box domains and are potentially involved in promoting proteasome-mediated degradation of proteins; these effectors include CpeC, which localizes to ubiquitin-rich compartments in host cells. The effector CpeB has been localized to the autophagosome, and AnkA, AnkB and AnkF localize to the cytoplasm. Dashed arrows represent predicted effector functions that have not yet been experimentally demonstrated. All T4SS effectors are shown as green circles. BECN1, beclin 1; LCV, large cell variant; PKA, protein kinase A; SCV, small cell variant.
